Creatine biosynthesis in Homo sapiens (Human)

Class: Amine and polyamine biosynthesis

Sub-pathway: creatine from L-arginine and glycine
Step 1 of 2: Glycine amidinotransferase, mitochondrial, gene GATM, UniProt P50440, EC 2.1.4.1
  L-arginine + glycine => guanidinoacetate + L-ornithine [RHEA:13201] PMID:27233232, PMID:36543883, PMID:3800397, PMID:9266688, PMID:16820567
  4-aminobutanoate + L-arginine => 4-guanidinobutanoate + L-ornithine [RHEA:75939] PMID:36543883
  beta-alanine + L-arginine => 3-guanidinopropanoate + L-ornithine [RHEA:75943] PMID:36543883
  taurine + L-arginine => taurocyamine + L-ornithine [RHEA:75947] PMID:36543883
  Location: [Isoform 1]: Mitochondrion inner membrane; Peripheral membrane protein; Intermembrane side. [Isoform 2]: Cytoplasm
  Evidence for the pathway: curator inference (PMID:16820567, PMID:36543883, PMID:3800397, PMID:9266688)
Step 2 of 2: Guanidinoacetate N-methyltransferase, gene GAMT, UniProt Q14353, EC 2.1.1.2
  guanidinoacetate + S-adenosyl-L-methionine = creatine + S-adenosyl-L-homocysteine + H(+) [RHEA:10656]
  Function: Converts guanidinoacetate to creatine, using S-adenosylmethionine as the methyl donor (PubMed:24415674, PubMed:26003046, PubMed:26319512). Important in nervous system development (PubMed:24415674).
